A KEGG ortholog group

This ortholog is small nucleolar RNA SNOR111.
KEGG ortholog K28289
Symbol: SNOR111

Genes in model organisms:
Arabidopsis thaliana (thale cress): SNOR111
